PACSIN2: pathway-derived functional interactions
Reactome functional interaction network. Organism: Homo sapiens.

PACSIN2 is functionally linked, without direction, to [same complex, shared input] AAK1, ACTR2, ACTR3, ADRB2, AGFG1, AMPH, AP2A1, AP2A2, AP2B1, AP2M1, AP2S1, APOB, AREG, ARPC1A, ARPC2, ARPC3, ARPC4, ARPC5, ARRB1, ARRB2, AVP, AVPR2, BIN1, BTC, CBL, CD3D, CD3G, CD4, CFTR, CHRM2, CLTA, CLTB, CLTC, CLTCL1, CTTN, DAB2, DNAJC6, DNM2, DVL2, EGF, EGFR, EPGN, EPN1, EPN2, EPS15, EPS15L1, EREG, FNBP1, FNBP1L, FZD4, GAK, GAPVD1, GRB2, HBEGF, HGS, HIP1, HIP1R, HSPA8, IGF2R, IL7R, ITSN1, KIAA0319, LDLR, LDLRAP1, LRP2, M6PR, NECAP1, OCRL, PICALM, RAB5A, REPS1, REPS2, RPS27A, SCARB2, SGIP1, SH3GL2, SH3KBP1, SLC18A3, SLC2A8, SNX9, STAM, STAM2, STON2, SYNJ1, SYNJ2, SYT1, SYT2, SYT9, TF, TFRC, TGFA, TGOLN2, TRIP10, UBA52, UBB, UBC, VAMP2, VAMP3, VAMP4, VAMP7, VAMP8, WASL, WNT5A.
PACSIN2 is functionally linked, without direction, to [shared input] FCHO1, FCHO2, PIK3C2A.